PUM1: pathway-derived functional interactions
Reactome functional interaction network. Organism: Homo sapiens.

- PUM1 is functionally linked, without direction, to [same complex, shared input] CLINT1, FTH1, FTL, SH3D19.